A compound

## Properties
  Formula: C8H7N
  Exact mass: 117.0578
  Mol weight: 117.15

## Reactions
  (Z)-Phenylacetaldehyde oxime <=> this compound + H2O (R07638, EC 1.14.14.44, 4.8.1.4)
  this compound + H2O <=> 2-Phenylacetamide (R07854, EC 4.2.1.84)
  this compound + 2 H2O <=> Phenylacetic acid + Ammonia (R07855, EC 3.5.5.1)
  this compound + [Reduced NADPH---hemoprotein reductase] + Oxygen <=> Mandelonitrile + [Oxidized NADPH---hemoprotein reductase] + H2O (R11733, EC 1.14.14.44, 1.14.14.77)

## Pathways
  Cyanoamino acid metabolism (map00460)
  Styrene degradation (map00643)
  Glucosinolate biosynthesis (map00966)
  Metabolic pathways (map01100)
  Biosynthesis of secondary metabolites (map01110)
  Microbial metabolism in diverse environments (map01120)

The compound described above: Phenylacetonitrile
KEGG compound C16074
Also called: Benzyl cyanide

## Cross-references
  CAS: 140-29-4
  PubChem: 47205384
  KNApSAcK: C00007674 C00048326
  NIKKAJI: J5.653G
